SB209670
Type: synthetic organic

Targets:
1. ETA receptor [Ednra] (antagonist; pKB 9.4; rat; PMID 8201588)
2. ETB receptor [Ednrb] (antagonist; pKB 9.4; rat; PMID 8201588)